Enzyme: Deleted entry
EC 3.6.1.4
Class: Hydrolases > Acting on acid anhydrides > In phosphorus-containing anhydrides

Comment
- Deleted entry: adenosinetriphosphatase (Mg-activated). Now included with EC 3.6.1.3 adenosinetriphosphatase

History
- EC 3.6.1.4 created 1961, deleted 1965
